PIG-U, Phosphatidylinositol glycan anchor biosynthesis, class U ortholog (H. sapiens) (Drosophila melanogaster)
============================================================

Lipid-related gene in the LIPID MAPS Proteome Database (LMP009007). Gene ID 34185. UniProt Q9VLK0.

Synonyms: CG13089; Dmel\CG13089
Map Location: 29D4-29D4
GO process: GPI anchor biosynthetic process (IEA); regulation of Golgi to plasma membrane protein transport (IMP)
GO component: integral component of membrane (IEA)
Domains: GPI transamidase subunit PIG-U